EC 4.1.1.119: phenylacetate decarboxylase

Reaction catalysed:
- 2-phenylacetate + H(+) = toluene + CO2
Comments:
- This bacterial enzyme, isolated from anoxic, toluene-producing microbial communities, is a glycyl radical enzyme.
- It needs to be activated by a dedicated activating enzyme (PhdA).
- The activase catalyzes the reductive cleavage of AdoMet, producing a 5'-deoxyadenosyl radical that leads to the production of the glycyl radical in PhdB.
Class: Lyases (EC 4.-.-.-) > Carbon-carbon lyases (EC 4.1.-.-) > Carboxy-lyases (EC 4.1.1.-)
Rhea reactions: 2-phenylacetate + H(+) = toluene + CO2 (RHEA:59976)
